spermine and spermidine degradation II

Source: MetaCyc pathway diagram

Identifier: PWY-6440

Processes:
1. H2O + spermine + O2 => 1-(3-aminopropyl)-4-aminobutanal + propane-1,3-diamine + hydrogen peroxide
   catalysed by: MPAO [cytoplasm] (needs or is activated by FAD [cytoplasm]) (inhibited by 1,5-diazabicyclononane [cytoplasm]); BPAO2
2. 1-(3-aminopropyl)-4-aminobutanal => 1-(3-aminopropyl)-pyrrolinium + H2O
3. 1-(3-aminopropyl)-pyrrolinium => 1,5-diazabicyclononane + H+
4. H2O + O2 + spermidine => hydrogen peroxide + propane-1,3-diamine + 4-aminobutanal
   catalysed by: BPAO2; CuAO (needs or is activated by Cu2+) (inhibited by cyclohexylamine, aniline, dicyclohexylamine, piperidine); MPAO [cytoplasm] (needs or is activated by FAD [cytoplasm]) (inhibited by 1,5-diazabicyclononane [cytoplasm], N-prenylagmatine [cytoplasm], guazatine [cytoplasm], 1,8-diaminooctane [cytoplasm], 1,12-diaminooctane [cytoplasm], agmatine [cytoplasm])
5. 4-aminobutanal => H2O + 1-pyrroline
